Disease: Acrokeratosis verruciformis
KEGG disease H00755
Category: Congenital malformation

Acrokeratosis verruciformis is a rare autosomal dominant genodermatosis characterized by multiple planar wart-like lesions on the hands and feet. The lesions are usually present at birth. Mutations in ATP2A2 encoding the calcium pump in sarcoendoplasmic reticulum have been identified.

## Genes
- ATP2A2 (ATPase sarcoplasmic/endoplasmic reticulum Ca2+ transporting 2)

## Pathways
- Calcium signaling pathway (hsa04020)

## Networks
- Calcium signaling (nt06528)
- Efferocytosis (nt06535)

## Classification
- Human diseases in ICD-11 classification > 14 Diseases of the skin > Genetic and developmental disorders affecting the skin > EC20  Genetic disorders of keratinisation
- Pathway-based classification of diseases > Signal transduction > nt06528  Calcium signaling
- Pathway-based classification of diseases > Cellular process > nt06535  Efferocytosis

## Cross-references
- ICD-11: EC20.Y
- MeSH: D007644
- OMIM: 101900

## References
- Dhitavat J et al. Acrokeratosis verruciformis of Hopf is caused by mutation in ATP2A2: evidence that it is allelic to Darier's disease. J Invest Dermatol 120:229-32 (2003) PMID:12542527 [description, gene]
- Bang CH et al. Non-familial Acrokeratosis Verruciformis of Hopf. Ann Dermatol 23 Suppl 1:S61-3 (2011) PMID:22028575 [description, gene]
- Rallis E et al. Acrokeratosis verruciformis of Hopf (Hopf disease): case report and review of the literature. Dermatol Online J 11:10 (2005) PMID:16150218 [description]
